Increase, Liver steatosis
Key event 459, AOP-Wiki

Level of organisation: Organ
Organ: liver
Component: process Hepatic steatosis (HP:0001397), action increased
Upstream events: Accumulation, Fatty acid; Decrease, Very low-density lipoprotein export capacity; Accumulation, Triglyceride; Increased, Triglyceride formation; Inhibition, Mitochondrial fatty acid beta-oxidation; Increased, De Novo FA synthesis; Activation, SREBF1; Increase, cytosolic fatty acid; Reduced, fatty acid beta oxidation; Activation, AhR; Increase, Lipid degradation; Increased, Fatty acid influx; Increase, De novo lipogenesis; Increase, lipid accumulation
Downstream events: Increase, Reactive oxygen species; Increase, Cell injury/death; Non-alcoholic fatty liver disease; Increase, Hepatocellular lipotoxicity
Taxa (evidence): Vertebrates (high)
Life stages: All life stages (high)
Sex: Unspecific (high)

Part of:
- Peroxisomal Fatty Acid Beta-Oxidation Inhibition Leading to Steatosis (AOP 36, as adverse outcome)
- AhR activation leading to hepatic steatosis (AOP 57, as adverse outcome)
- NR1I3 (CAR) suppression leading to hepatic steatosis (AOP 58, as adverse outcome)
- NR1I2 (Pregnane X Receptor, PXR)  activation leading to hepatic steatosis (AOP 60, as adverse outcome)
- NFE2L2/FXR activation leading to hepatic steatosis (AOP 61, as adverse outcome)
- AKT2 activation leading to hepatic steatosis (AOP 62, as adverse outcome)
- Inhibition of fatty acid beta oxidation leading to nonalcoholic steatohepatitis (NASH) (AOP 213, as key event)
- NFE2/Nrf2 repression to steatosis (AOP 232, as adverse outcome)
- Inhibition of N-linked glycosylation leads to liver injury (AOP 285, as key event)
- Glucocorticoid Receptor activation leading to hepatic steatosis (AOP 318, as adverse outcome)
- AhR activation leading to liver fibrosis (AOP 494, as key event)
- Pregnane X Receptor (PXR) activation leads to liver steatosis (AOP 517, as adverse outcome)
- Liver X Receptor (LXR) activation leads to liver steatosis (AOP 518, as adverse outcome)
- Xenobiotic binding to peroxisome proliferator-activated receptors (PPARs) causes dysregulation of lipid metabolism leading to liver steatosis (AOP 529, as adverse outcome)
- DBDPE-induced DNA damage increase in liver leading to Non-alcoholic fatty liver disease via liver steatosis and inhibition of regeneration (AOP 591, as key event)
- Increased 11β-Hydroxysteroid dehydrogenase type 1 activity leading to MASLD progression via insulin resistance-associated mitochondrial dysfunction (AOP 624, as adverse outcome)
- Increased 11β-Hydroxysteroid dehydrogenase type 1 activity leading to MASLD progression via insulin resistance-associated oxidative stress (AOP 625, as adverse outcome)
- Increased 11β-Hydroxysteroid dehydrogenase type 1 activity leading to MASLD progression via insulin resistance-associated endoplasmic reticulum stress (AOP 626, as adverse outcome)
- Increased 11β-Hydroxysteroid dehydrogenase type 1 activity leading to MASLD progression via lipogenesis-associated mitochondrial dysfunction (AOP 627, as adverse outcome)
- Increased 11β-Hydroxysteroid dehydrogenase type 1 activity leading to MASLD progression via lipogenesis-associated oxidative stress (AOP 628, as adverse outcome)
- Increased 11β-Hydroxysteroid dehydrogenase type 1 activity leading to MASLD progression via lipogenesis-associated endoplasmic reticulum stress (AOP 629, as adverse outcome)
- Inhibition to Microsomal Triglyceride Transfer Protein Leads to Steatosis (AOP 653, as adverse outcome)

How it works:
Biological state: liver steatosis is the inappropriate storage of fat in hepatocytes. Four major pathways for triglyceride accumulation are: 1. Increased fatty acid uptake; 2. Increased De Novo FA and Lipid Synthesis; 3. Decreased FA Oxidation; 4. Decreased Lipid Efflux (Angrish et al. 2016). Chemical stressors can increase gene expression of key genes involving these pathways, leading to increased accumulation of triglycerides (Aguayo-Orozco et al. 2018). In addition, excessive dietary compounds of fatty compounds can also increase likelihood of accumulation of triglycerides (Nguyen et al. 2008).
Biological compartment: steatosis is generally an organ-level diagnosis; however, the pathology occurs within the hepatocytes.
Role in biology: steatosis is an adverse endpoint.
Consequences: Liver steatosis, or fatty liver, serves as a pivotal factor in the development of liver fibrosis by triggering a cascade of pathological events. According to the two-strikes hypothesis (Day and James, 1998), liver damage progresses in two stages: the first strike involves the accumulation of lipids in hepatocytes, often due to metabolic disturbances such as insulin resistance, excess free fatty acids, or oxidative stress. This stage, though asymptomatic, increases liver vulnerability by inducing mild oxidative stress and inflammation. The second strike introduces additional insults, such as inflammatory mediators or cellular damage, exacerbating liver injury and promoting fibrogenesis. The accumulation of fat sensitizes the liver to oxidative stress and triggers mechanisms like the activation of hepatic stellate cells (HSCs) and hepatocyte apoptosis or necrosis, central to the fibrotic process. While early-stage steatosis is reversible, chronic steatosis perpetuates a cycle of inflammation and fibrosis, creating a feedback loop that amplifies liver damage (Pafili K et al, 2021). Consequently, liver steatosis is not only a precursor but also a critical driver of fibrosis progression.
Day CP, James OF. Steatohepatitis: a tale of two "hits"? Gastroenterology. 1998 Apr;114(4):842-5. doi: 10.1016/s0016-5085(98)70599-2. PMID: 9547102.
Pafili K, Roden M. Nonalcoholic fatty liver disease (NAFLD) from pathogenesis to treatment concepts in humans. Mol Metab. 2021 Aug;50:101122. doi: 10.1016/j.molmet.2020.101122. Epub 2020 Nov 19. PMID: 33220492; PMCID: PMC8324683.
Description from EU-ToxRisk:
Activation of stellate cells results in collagen accumulation and change in extracellular matrix composition in the liver causing fibrosis. (Landesmann, 2016; Koo et al 2016)

How it is measured or detected:
Steatosis is measured by lipidomics approaches (e.g. Yang and Han 2016) that measure lipid levels, or by histology. Concentrations of triglycerides, cholesterols, fatty acids, and related compounds are measured biochemically include high throughput enzymatic analyses, analytical ultracentrifuging, gradient gel electrophoresis, Nuclear Magnetic Resonance, and other direct assessment techniques (Schaefer et al. 2016).

Taxonomic applicability:
Steatosis is the result of perturbations in well-known metabolic pathways that are well-studied and well-known in many taxa.
Life Stage: The life stage applicable to this key event is all life stages with a liver. Older individuals are more likely to manifest this adverse outcome pathway (adults > juveniles) due to accumulation of triglycerides.
Sex: This key event applies to both males and females.
Taxonomic: This key event appears to be present broadly in vertebrates, with most representative studies in mammals (humans, lab mice, lab rats).

References:
Aguayo-Orozco, A.A., Bois, F.Y., Brunak, S., and Taboureau, O. 2018. Analysis of Time-Series Gene Expression Data to Explore Mechanisms of Chemical-Induced Hepatic Steatosis Toxicity. Frontiers in Genetics 9(Article 396): 1-15.
Angrish, M.M., Kaiser, J.P., McQueen, C.A., and Chorley, B.N. 2016. Tipping the Balance: Hepatotoxicity and the 4 Apical Key Events of Hepatic Steatosis. Toxicological Sciences 150(2): 261–268.
Day CP, James OF. Steatohepatitis: a tale of two "hits"? Gastroenterology. 1998 Apr;114(4):842-5. doi: 10.1016/s0016-5085(98)70599-2. PMID: 9547102.
Landesmann, B. (2016). Adverse Outcome Pathway on Protein Alkylation Leading to Liver Fibrosis, (2).
https://doi.org/10.1016/j.molcel.2005.08.010
Koo, J. H., Lee, H. J., Kim, W., & Kim, S. G. (2016). Endoplasmic Reticulum Stress in Hepatic Stellate Cells Promotes Liver Fibrosis via PERK-Mediated Degradation of HNRNPA1 and Up-regulation of SMAD2. Gastroenterology, 150(1), 181–193.e8. https://doi.org/10.1053/j.gastro.2015.09.039
Nguyen, P., Leray, V., Diez, M., Serisier, S., Le Bloc’h, J., Siliart, B., and Dumon, H. 2008. Liver lipid metabolism. Journal of Animal Physiology and Animal Nutrition 92: 272–283.
Pafili K, Roden M. Nonalcoholic fatty liver disease (NAFLD) from pathogenesis to treatment concepts in humans. Mol Metab. 2021 Aug;50:101122. doi: 10.1016/j.molmet.2020.101122. Epub 2020 Nov 19. PMID: 33220492; PMCID: PMC8324683.
Schaefer EJ, Tsunoda F, Diffenderfer M, Polisecki, E., Thai, N., and Astalos, B. The Measurement of Lipids, Lipoproteins, Apolipoproteins, Fatty Acids, and Sterols, and Next Generation Sequencing for the Diagnosis and Treatment of Lipid Disorders. [Updated 2016 Mar 29]. In: Feingold KR, Anawalt B, Blackman MR, et al., editors. Endotext [Internet]. South Dartmouth (MA): MDText.com, Inc.; 2000-. Available from: https://www.ncbi.nlm.nih.gov/books/NBK355892/
Yang, K. and Han, X. 2016. Lipidomics: Techniques, applications, and outcomes related to biomedical sciences. Trends in Biochemical Sciences 2016 November ; 41(11): 954–969.
NOTE: Italics symbolize edits from John Frisch